Pathway figure: Suppressor of Cytokine Signalling family of proteins and their potential impact on COVID‐19 disease progression
Paper: The Suppressor of Cytokine Signalling family of proteins and their potential impact on COVID‐19 disease progression. Zheng Yao Low, et al. Rev Med Virol. 2022 May;32(3):e2300. PMC8646547, F2
Automatic matches of the figure's words to Homo sapiens gene names (unchecked): TLR3, TLR4, TLR7, TLR8, MYD88, SON, MAVS, TBK1, IRF3, IRF7, JAK1, TYK2, STAT2, STAT1, IRF9, IRF1, SOCS1, SOCS3
Automatic matches of the figure's words to Mus musculus gene names (unchecked): Tlr3, Tlr4, Tlr7, Tlr8, Myd88, Son, Mavs, Tbk1, Irf3, Irf7, Jak1, Tyk2, Stat2, Stat1, Irf9, Irf1, Socs1, Socs3, Ifna

Caption: A brief schematic illustration of the Suppressor of Cytokine Signalling (SOCS)‐associated JAK‐STAT signalling pathway. (a) Pattern recognition receptors (PRRs) are expressed in various immune cells such as dendritic cells, macrophages, monocytes, neutrophils and epithelial cells. Upon infection, the immune cells recognise foreign viral antigens via PRRs such as the Toll‐like receptors (TLRs), and retinoic acid‐inducible gene I‐like receptors (RLRs), thereby stimulating the production of cytokines and interferons (IFN). (b) IFN bind to IFN receptors on the cell surface and subsequently stimulate the associated JAK‐STAT signalling pathway for the activation of antiviral interferon‐stimulated genes (ISGs). This, in turn, promotes transcription of antiviral genes such as oligoadenylate synthetase (OAS) and latent endoribonuclease (RNaseL) (shown as OAS‐RNaseL), leading to the cleavage of both host and viral RNA – thus impeding viral replication. (Figure is redrawn from Park and Iwasaki.)
